Caption: Summary indicating involvement of oxidative stress responses and the possible mechanism associated with Nrf2-HO-1 in As2O3-induced injury. As2O3 induces the increase of ROS production from mitochondria in rat cardiac myocytes. ROS triggers Ca2+ accumulation, 8-OHdG formation, and GSH deficiency in cardiocytes. RSV scavenges ROS, reduces DNA damage (indicated with 8-OHdG), and preserves GSH and Ca2+ homeostasis. Additionally, Nrf2-HO-1, a key signaling pathway involved in cellular oxidative responses, is prohibited by RSV As2O3-induced downregulation. Taken together, RSV protects the integrity of cardiac myocytes after exposure to As2O3, thereby decreasing AST, CK, CK-MB, and LDH release, as well as facilitating arsenic efflux. Future studies are required to clarify the mechanism for protecting RSV against As2O3-induced cardiotoxicity in endoplasmic reticulum and mitochondria. ROS: reactive oxygen species; RSV: resveratrol; + or (+) stands for positive improvement or negative improvement.
Paper: The Protective Role of Resveratrol against Arsenic Trioxide-Induced Cardiotoxicity. Weiqian Zhang, et al. Evid Based Complement Alternat Med. 2013;2013:407839. PMC3847954, F6
Pathway figure: Summary indicating involvement of oxidative stress responses and the possible mechanism associated with Nrf2-HO-1 in As2O3-induced injury
